STK38 (serine/threonine kinase 38)
Signalling relations curated in SPIKE. Organism: Homo sapiens.

- Downstream: STK38 inhibits (-) MAP3K1 by physical interaction [Enomoto 2008, PMID 17906693]
- Downstream: STK38 inhibits (-) MAP3K2 by physical interaction [Enomoto 2008, PMID 17906693]
- Interacts with: ARRB1 (IP) [PMID 17620599]; YWHAZ [PMID 15324660]; YWHAB [PMID 15324660]; MOB1A (Y2H) [PMID 15197186, 17145710]; CTDP1 (IP) [PMID 15670829]; ARRB2 (IP) [PMID 17620599]